RAF phosphorylates MEK
Signed pathway graph from Reactome. Organism: Homo sapiens.
Genes (2): MAP2K1, MAP2K2

MAP2K1 is released or formed from ATP, RAF:MEK1
activated RAF complex is a complex of RAF:MEK1, ATP, RAF:MEK2
MAP2K2 is released or formed from ATP, RAF:MEK2
ADP is released or formed from RAF:MEK1, ATP, RAF:MEK2